Text mining of the figure suggests these Homo sapiens genes: LTBP4, LTBP2, LTBP1, TGFB1, TGFB2, TGFB3, TGFBR2, TGFBR1, SMAD7, SMAD6, SMAD5, SMAD1, SMAD3, SMAD2, SMAD4

Caption: Once cleaved from latent TGF-β binding protein (four isoforms, LTBP1-4) the mature and active dimeric TGF-β (three isoforms, TGFB1-3) can bind to heteromeric receptor complexes formed by type I (TGFBR1; ALK5 and ALK1 (activin A receptor type II-like 1)) receptors and type II (TGFBR2) receptors, initiating signal transduction. The binding of TGF-β to the receptor complex is facilitated by type III co-receptors, such as endoglin. Endoglin is expressed at particularly high levels in endothelial cells (). Activation of receptor kinase domains initiates downstream signalling by phosphorylation of transcription factors e.g. SMAD1-5 (SMAD family members). The SMAD complex migrates to the nucleus and acts as a transcription factor to regulate cell and phenotype specific patterns of gene expression. SMAD6 and SMAD7 block phosphorylation of SMAD2 or SMAD3 and act as inhibitors of the TGF-β signalling pathway (, ). SMADs are widely expressed in most adult tissue and cell types indicating that this TGF-β signalling mechanism is ubiquitous.
Paper: TGF-β signalling pathway and breast cancer susceptibility. Serena Scollen, et al. Cancer Epidemiol Biomarkers Prev. ;20(6):1112-1119. PMC3112459, Figure 1
Pathway figure: TGFB signalling pathway and breast cancer susceptibility
